2,2-dichloro-12-(p-chlorophenyl)-dodecanoic acid
Homo sapiens, Comparative Toxicogenomics Database, MeSH C116893

2,2-dichloro-12-(p-chlorophenyl)-dodecanoic acid results in increased activity of protein:
- PPARA, PPARG (PMID 15273253)
